Reaction: 1,2-Diacyl-sn-glycerol(14:0/16:0) + Digalactosyl-diacylglycerol(20:5(5Z,8Z,11Z,14Z,17Z)/16:0) = 1,2-Diacyl-3-O-galactosyl-sn-glycerol(14:0/16:0) + 1,2-Diacyl-3-O-galactosyl-sn-glycerol(20:5(5Z,8Z,11Z,14Z,17Z)/16:0)
Not balanced or not checked.
Compounds:
- 1,2-Diacyl-sn-glycerol(14:0/16:0) (MNXM1091498; biggM:12dgr140160)
- Digalactosyl-diacylglycerol(20:5(5Z,8Z,11Z,14Z,17Z)/16:0) (MNXM1092844; biggM:dgdg205n3160)
- 1,2-Diacyl-3-O-galactosyl-sn-glycerol(14:0/16:0) (MNXM1093362; biggM:mgdg140160)
- 1,2-Diacyl-3-O-galactosyl-sn-glycerol(20:5(5Z,8Z,11Z,14Z,17Z)/16:0) (MNXM1093377; biggM:mgdg205n3160)

The same reaction in each source database:
- BiGG: 1,2-Diacyl-sn-glycerol(14:0/16:0) + Digalactosyl-diacylglycerol(20:5(5Z,8Z,11Z,14Z,17Z)/16:0) = 1,2-Diacyl-3-O-galactosyl-sn-glycerol(14:0/16:0) + 1,2-Diacyl-3-O-galactosyl-sn-glycerol(20:5(5Z,8Z,11Z,14Z,17Z)/16:0)

Names: Galactolipid galactosyltransferase(20:5(5Z,8Z,11Z,14Z,17Z)/16:0)

Source identifiers: BiGG GGGT_EPA_PALM_1_h
MetaNetX MNXR157633
